A warm welcome for alternative CO 2 fixation pathways in microbial biotechnology
A warm welcome for alternative CO 2 fixation pathways in microbial biotechnology. Nico J. Claassens. Microb Biotechnol. 2017 Jan;10(1):31-34. PMC5270723, F1

(A) The ‘inefficient’ Calvin–Benson–Bassham cycle with the ‘slow’ carboxylase RubisCO as key enzyme, the cycle has a consumption of seven ATP per pyruvate or acetyl‐CoA produced, which does not include additional costs for photorespiration in aerobic conditions (Bar‐Even et al., ). (B) An example of a proposed, promising synthetic MOG‐pathway, based on the ‘faster’ carboxylase pyruvate carboxylase (Bar‐Even et al., ), estimates for its ATP consumption are based on assimilation via the bacterial glycerate pathway for pyruvate and the reverse glyoxylate shunt for acetyl‐CoA. Catalytic turnover rates indicated for both carboxylases are based on ambient CO 2 concentrations (Bar‐Even et al., ).

Possible Homo sapiens genes, matched automatically to the figure's text: FASTK
